# Famotidine Action Pathway (SMP0000231, PW000321)

Organism: Homo sapiens
Category: Drug Action

## Summary
Famotidine (also known as Pepcid) can bind and inhibit histamine H2 receptor on parietal cell's basolateral membrane. Binding of famotidine can effectively inhibit the histamine effects, which lead to reduced nocturnal gastric acid and basal secretion; it can also decrease gastric volume, gastric acid and acidity.

## Steps
1. Transport: Chloride ion [Cytosol] => Chloride ion [Extracellular Space]; transporter: Chloride intracellular channel protein 2 (CLIC2)
2. Adenosine triphosphate [Cytoplasm] + Water [Cytoplasm] + Hydrogen Ion [Cytoplasm] + Potassium [Extracellular Space] => Adenosine diphosphate [Cytoplasm] + Phosphate [Cytoplasm] + Hydrogen Ion [Extracellular Space] + Potassium [Cytoplasm]; catalyst: H(+)/K(+) ATPase subunit (ATP4B, ATP4A) in Cell Membrane; EC 3.6.3.10
3. Carbon dioxide + Water => Hydrogen Ion + Hydrogen carbonate; catalyst: Carbonic anhydrase 1 (CA1); EC 4.2.1.1; in Cytoplasm
4. Transport: Hydrogen carbonate [Cytoplasm] => Hydrogen carbonate

## Regulation
Inhibition (-): Famotidine; Histamine H2 receptor (HRH2) [Cell Membrane]; Famotidine inhibition of Histamine H2 receptor
Activation (+): Histamine H2 receptor (HRH2) [Cell Membrane]; Histamine Activation of Histamine H2 Receptor; Histamine [Cell Membrane]
Activation (+): Gastrin Activation of Gastrin/cholecystokinin type B receptor; Gastrin/cholecystokinin type B receptor (CCKBR) [Cell Membrane]; Gastrin (GAST) [Cell Membrane]
Activation (+): H(+)/K(+) ATPase subunit (ATP4B, ATP4A); G-Protein Signaling Cascade; Gastrin/cholecystokinin type B receptor (CCKBR)
Inhibition (-): Somatostatin receptor type 4 (SSTR4); Somatostatin inhibition of Somatostatin receptor type 4; Somatostatin (SST)
Activation (+): Muscarinic acetylcholine receptor M3 (CHRM3); Acetylcholine; Acetylcholine activation of Muscarinic acetylcholine receptor M3

## Linked pathways
Histamine Activation of Histamine H2 Receptor; Gastrin Activation of Gastrin/cholecystokinin type B receptor; Somatostatin inhibition of Somatostatin receptor type 4; Acetylcholine activation of Muscarinic acetylcholine receptor M3; G-Protein Signaling Cascade (SMP0000751) via H(+)/K(+) ATPase subunit, Muscarinic acetylcholine receptor M3, Histamine H2 receptor; Famotidine inhibition of Histamine H2 receptor

## Proteins
Potassium-transporting ATPase subunit beta (ATP4B, P51164); Potassium-transporting ATPase alpha chain 1 (ATP4A, P20648); Chloride intracellular channel protein 2 (CLIC2, O15247); Somatostatin receptor type 4 (SSTR4, P31391); Gastrin (GAST, P01350); Muscarinic acetylcholine receptor M3 (CHRM3, P20309); Histamine H2 receptor (HRH2, P25021); Gastrin/cholecystokinin type B receptor (CCKBR, P32239); Somatostatin (SST, P61278); Carbonic anhydrase 1 (CA1, P00915)

## Metabolites
Acetylcholine; Adenosine diphosphate; Adenosine triphosphate; Carbon dioxide; Chloride ion; Famotidine; Histamine; Hydrogen Ion; Hydrogen carbonate; Phosphate; Potassium; Water

## References
PMID 2570417, PMID 6152495, PMID 8097411, PMID 1714721, PMID 7755641, PMID 10371214, PMID 9339381, PMID 22814392, PMID 17945253, PMID 3104879, PMID 2121614, PMID 15489334, PMID 1656976, PMID 15057823, PMID 2160952, PMID 2176086